Relations of Homo sapiens MIR4275 in Comparative Toxicogenomics Database, through Pathway Commons

MIR4275 is affected by paraquat [PMID 25314302].